Thiamine aldehyde (cpd03484) in ModelSEED biochemistry

formula C12H15N4OS, charge 1, mass 263.0; SMILES Cc1ncc(C[n+]2csc(CC=O)c2C)c(N)n1; InChIKey YLTKXCQXTWMOIT-UHFFFAOYSA-N

Synonyms: Thiamin aldehyde; thiamin-aldehyde; thiamine-aldehyde

KEGG C05856; MetaCyc THIAMINE-ALDEHYDE

Formed in:
- O2 + Thiamin => H2O2 + Thiamine aldehyde (rxn00026, EC 1.1.3.23)
Consumed in:
- H2O + O2 + Thiamine aldehyde => H2O2 + H+ + Thiamin acetic acid (rxn00052, EC 1.1.3.23)